Pathway figure: Proposed schematic charts showing various mechanisms by which CSp and SeSp extracts inhibit LNCaP cell proliferation
Paper: Selenium enrichment of broccoli sprout extract increases chemosensitivity and apoptosis of LNCaP prostate cancer cells. Rizky Abdulah, et al. BMC Cancer. 2009;9:414-414. PMC2794877, F5

Caption: Proposed schematic charts showing various mechanisms by which CSp and SeSp extracts inhibit LNCaP cell proliferation. Both extracts induced apoptosis through the extrinsic caspase-8 and intrinsic caspase-9 pathway. However, only the SeSp extract inhibited Akt phosphorylation and downstream mTOR phosphorylation, resulting in the inhibition of cell proliferation and survival.
